HGF/c-MET signaling
HGF/c-MET Signaling in Melanocytes and Melanoma. Malgorzata Czyz. Int J Mol Sci. 2018 Dec;19(12):3844. PMC6321285, Figure 1

HGF/c-MET signaling. Hepatocyte growth factor (HGF) is mainly produced and secreted by mesenchymal cells as an inactive precursor, pro-HGF. Cleavage of pro-HGF to active HGF, followed by its binding to c-MET on epithelial cells, results in the dimerization of two c-MET molecules, and structural changes in a multi-substrate docking site. Recruitment of GRB2 to this site induces the autophosphorylation and binding of various transducers. Son of Sevenless (SOS) can recruit RAS-GTP to the membrane and active RAS-GTP can trigger the MAPK/ERK pathway. The autophosphorylated residue of c-MET acts also as a docking site for PI3K, which activates the AKT/mTOR pathway. Pathway activation drives transcriptional programs that mediate a plethora of cell phenotypes, including these participating in morphogenesis, proliferation, survival, motility, and invasiveness. The MET-triggered MAPK/ERK pathway is primarily involved in cell proliferation, whereas PI3K recruitment is required for the survival and induction of cell motility and invasion. RAC1-PAK signaling contributes to activities in other pathways.

Text mining of the figure suggests these Homo sapiens genes: HGF, GRB2, GAB1, RAC1, SRC, STAT3, PAK1, MTOR
